Organism: Mus musculus
Specific function: Putative adhesion molecule that mediates sialic-acid dependent binding to cells. Preferentially binds to alpha-2,3- or alpha-2,6-linked sialic acid (PubMed:20038598). The sialic acid recognition site may be masked by cis interactions with sialic acids on the same cell surface. In the immune response, seems to act as an inhibitory receptor upon ligand induced tyrosine phosphorylation by recruiting cytoplasmic phosphatase(s) via their SH2 domain(s) that block signal transduction through dephosphorylation of signaling molecules (By similarity). Involved in negative regulation of B-cell antigen receptor signaling and specifically acts on B1 cells to inhibit Ca(2+) signaling, cellular expansion and antibody secretion (PubMed:17572677). The inhibition of B cell activation is dependent on PTPN6/SHP-1 (PubMed:23836061). In association with CD24 may be involved in the selective suppression of the immune response to danger-associated molecular patterns (DAMPs) such as HMGB1, HSP70 and HSP90 (PubMed:19264983). In association with CD24 may regulate the immune repsonse of natural killer (NK) cells (By similarity). Plays a role in the control of autoimmunity (PubMed:20200274). During initiation of adaptive immune responses by CD8-alpha(+) dendritic cells inhibits cross-presentation by impairing the formation of MHC class I-peptide complexes. The function seems to implicate recruitment of PTPN6/SHP-1, which dephosphorylates NCF1 of the NADPH oxidase complex consequently promoting phagosomal acidification (PubMed:27548433).(Microbial infection) During infection by RNA viruses inhibits DDX58/RIG-I signaling in macrophages by promoting its CBL-dependent ubiquitination and degradation via PTPN11/SHP-2.
Domains: I-set (PF07679), V-set (PF07686)

Gene Ontology:
Biological process: adaptive immune response; regulation of immune response; hematopoietic progenitor cell differentiation; negative regulation of inflammatory response to wounding; negative regulation of calcium-mediated signaling; cell adhesion; negative regulation of immunoglobulin production; innate immune response; regulation of B cell proliferation
Cellular component: integral to membrane; plasma membrane
Molecular function: SH2 domain binding; sialic acid binding; phosphatase binding; carbohydrate binding

References:
PMID 21183079, PMID 19468303, PMID 19264983, PMID 14559209, PMID 17572677, PMID 20038598, PMID 20200274, PMID 23374343, PMID 24790146, PMID 27548433

Protein: Sialic acid-binding Ig-like lectin 10 (gene SIGLEC10, UniProt Q80ZE3, HMDBP14320); also called Siglec-10, Sialic acid-binding Ig-like lectin G, Siglec-G, mSiglec-G